Organism: Homo sapiens

Regulation collected from pathway and interaction resources:
- CAMK2A (Calcium/calmodulin-dependent protein kinase type II subunit alpha) acts on [this gene product] [PhosphoSite; PMID 34153319]
- Phosphorylation at Ser2254 by CAMK2A [PhosphoSite]
- Binding partners, no direction known: CELSR3 [HPRD, SPIKE; PMID 12421765, 17145710]; DISC1 [HPRD, Lit-BM-17, SPIKE; PMID 12506198, 12812986, 17145710]; PTPRN [HPRD, Lit-BM-17, SPIKE; PMID 11086001, 16713569]; PTPRN2 [HPRD, SPIKE; PMID 11086001, 16713569]

Intercellular roles and location: ecm, intracellular

Target: SPTBN4
Identifier: Q9H254
Protein name: Spectrin beta chain, non-erythrocytic 4